TRNA modification in Escherichia coli O6:K15:H31 (strain 536 / UPEC)

Class: tRNA modification

Member: tRNA-cytidine(32) 2-sulfurtransferase, gene ttcA (ECP_1398), UniProt Q0TI22, EC 2.8.1.-
  cytidine(32) in tRNA + S-sulfanyl-L-cysteinyl-[cysteine desulfurase] + AH2 + ATP => 2-thiocytidine(32) in tRNA + L-cysteinyl-[cysteine desulfurase] + A + AMP + diphosphate + H(+) [RHEA:57048]
  Cofactors: Mg(2+), [4Fe-4S] cluster
  Location: Cytoplasm
  Evidence for the pathway: by sequence model
Member: Sulfur carrier protein TusA, gene tusA (ECP_3565), UniProt Q0TBY8
  Location: Cytoplasm
  Function: Sulfur carrier protein involved in sulfur trafficking in the cell. Part of a sulfur-relay system required for 2-thiolation during synthesis of 2-thiouridine of the modified wobble base 5-methylaminomethyl-2-thiouridine (mnm(5)s(2)U) in tRNA. Interacts with IscS and stimulates its cysteine desulfurase activity. Accepts an activated sulfur from IscS, which is then transferred to TusD, and thus determines the direction of sulfur flow from IscS to 2-thiouridine formation. Also appears to be involved in sulfur transfer for the biosynthesis of molybdopterin.
  Evidence for the pathway: by sequence model
